Organism: Staphylococcus aureus (strain USA300 / TCH1516)

Sub-pathway: D-ribose 5-phosphate from beta-D-ribopyranose
Step 1 of 2: D-ribose pyranase, gene rbsD (USA300HOU_0281), UniProt A8Z0N3, EC 5.4.99.62
  beta-D-ribopyranose = beta-D-ribofuranose [RHEA:25432]
  Location: Cytoplasm
  Evidence for the pathway: by sequence model

Pathway: D-ribose degradation (carbohydrate metabolism) in Staphylococcus aureus (strain USA300 / TCH1516).
